Protein: ERCC4 (ERCC excision repair 4, endonuclease catalytic subunit)
Species: Homo sapiens
Database: PhosphoSitePlus regulatory sites
Protein type: DNA repair, damage; Deoxyribonuclease; EC 3.1.-.-
UniProt: Q92889

Modified sites with a known effect (1):
- K911 acetylation: SFAEVVSkGKGKK__ | function: molecular association, regulation | process: DNA repair, induced | protein binding: ERCC1 (induced) | PMID 32034146
